Pathway: UMP biosynthesis via de novo pathway
Organism: Campylobacter jejuni subsp. jejuni serotype O:2 (strain ATCC 700819 / NCTC 11168)

Class: Pyrimidine metabolism

Sub-pathway: (S)-dihydroorotate from bicarbonate
Step 1 of 3: Carbamoyl phosphate synthase small chain, gene carA (Cj1494c), UniProt Q9PMG8, EC 6.3.5.5
  hydrogencarbonate + L-glutamine + 2 ATP + H2O = carbamoyl phosphate + L-glutamate + 2 ADP + phosphate + 2 H(+) [RHEA:18633]
  L-glutamine + H2O = L-glutamate + NH4(+) [RHEA:15889]
  Evidence for the pathway: by sequence model
Step 1 of 3: Carbamoyl phosphate synthase large chain, gene carB (Cj0279), UniProt Q9PIL7, EC 6.3.4.16, 6.3.5.5
  hydrogencarbonate + L-glutamine + 2 ATP + H2O = carbamoyl phosphate + L-glutamate + 2 ADP + phosphate + 2 H(+) [RHEA:18633]
  hydrogencarbonate + NH4(+) + 2 ATP = carbamoyl phosphate + 2 ADP + phosphate + 2 H(+) [RHEA:18029]
  Cofactors: Mg(2+), Mn(2+)
  Function: Large subunit of the glutamine-dependent carbamoyl phosphate synthetase (CPSase). CPSase catalyzes the formation of carbamoyl phosphate from the ammonia moiety of glutamine, carbonate, and phosphate donated by ATP, constituting the first step of 2 biosynthetic pathways, one leading to arginine and/or urea and the other to pyrimidine nucleotides. The large subunit (synthetase) binds the substrates ammonia (free or transferred from glutamine from the small subunit), hydrogencarbonate and ATP and carries out an ATP-coupled ligase reaction, activating hydrogencarbonate by forming carboxy phosphate which reacts with ammonia to form carbamoyl phosphate.
  Evidence for the pathway: by sequence model
Step 2 of 3: Aspartate carbamoyltransferase catalytic subunit, gene pyrB (Cj1098), UniProt Q9PNJ6, EC 2.1.3.2
  carbamoyl phosphate + L-aspartate = N-carbamoyl-L-aspartate + phosphate + H(+) [RHEA:20013]
  Function: Catalyzes the condensation of carbamoyl phosphate and aspartate to form carbamoyl aspartate and inorganic phosphate, the committed step in the de novo pyrimidine nucleotide biosynthesis pathway.
  Evidence for the pathway: by sequence model

Sub-pathway: UMP from orotate
Step 1 of 2: Orotate phosphoribosyltransferase, gene pyrE (Cj0233c), UniProt Q9PIR1, EC 2.4.2.10
  orotidine 5'-phosphate + diphosphate = orotate + 5-phospho-alpha-D-ribose 1-diphosphate [RHEA:10380]
  Cofactors: Mg(2+)
  Function: Catalyzes the transfer of a ribosyl phosphate group from 5-phosphoribose 1-diphosphate to orotate, leading to the formation of orotidine monophosphate (OMP).
  Evidence for the pathway: by sequence model
Step 2 of 2: Orotidine 5'-phosphate decarboxylase, gene pyrF (Cj0381c), UniProt Q9PIC1, EC 4.1.1.23
  orotidine 5'-phosphate + H(+) = UMP + CO2 [RHEA:11596]
  Evidence for the pathway: by sequence model
